MNXR187145: reaction in the MetaNetX namespace

Reaction: octadecanoyl-AMP (MNXM169132) + ACP (MNXM740696) = AMP (MNXM728294)
Not balanced or not checked.

The same reaction in each source database:
- ModelSEED rxn46898: ACP + (octadecanoyl)adenylate = AMP + H+
